Organism: Burkholderia orbicola (strain AU 1054)

Sub-pathway: 3-deoxy-D-manno-octulosonate from D-ribulose 5-phosphate
Step 2 of 3: 2-dehydro-3-deoxyphosphooctonate aldolase, gene kdsA (Bcen_5969), UniProt Q1BHS1, EC 2.5.1.55
  D-arabinose 5-phosphate + phosphoenolpyruvate + H2O = 3-deoxy-alpha-D-manno-2-octulosonate-8-phosphate + phosphate [RHEA:14053]
  Location: Cytoplasm
  Evidence for the pathway: by sequence model

Pathway: 3-deoxy-D-manno-octulosonate biosynthesis (carbohydrate biosynthesis) in Burkholderia orbicola (strain AU 1054).
